Ortholog: elongation factor 1-gamma
KEGG ortholog K03233
Symbol: EEF1G

## Pathways
* Legionellosis (map05134)

## Functional classification
* KEGG Orthology (KO) > Brite Hierarchies > Protein families: genetic information processing > Messenger RNA biogenesis
* KEGG Orthology (KO) > Brite Hierarchies > Protein families: genetic information processing > Translation factors
* Messenger RNA biogenesis > Eukaryotic type > mRNA surveillance and transport factors > Factors involved in mRNA localization > Trans-acting binding proteins
* Translation factors > Eukaryotic type > Elongation factors

## Genes in model organisms
* Homo sapiens (human): EEF1G
* Mus musculus (house mouse): Eef1g
* Drosophila melanogaster (fruit fly): eEF1gamma
* Caenorhabditis elegans (nematode): eef-1G
* Saccharomyces cerevisiae (budding yeast): YGR201C, TEF4, CAM1
* Arabidopsis thaliana (thale cress): AT1G09640, AT1G57720
* Rattus norvegicus (rat): Eef1g
* Danio rerio (zebrafish): eef1g
* Schizosaccharomyces pombe (fission yeast): SPOM_SPCC1183.02, SPOM_SPAC29A4.02C
* Oryza sativa japonica (Japanese rice): 4328752, 4328753, 4341354

## Cross-references
* GO: 0003746

## References
* Hanbauer I et al. A homologue of elongation factor 1 gamma regulates methionine sulfoxide reductase A gene expression in Saccharomyces cerevisiae. Proc Natl Acad Sci U S A 100:8199-204 (2003) PMID:12824466
